# PAX6
Type: protein
Organism: Homo sapiens
Identifier: P26367
Protein name: Paired box protein Pax-6

Curated causal relations that act on it:
- HIPK2 (Homeodomain-interacting protein kinase 2) up-regulates the activity of PAX6 by phosphorylation at Thr304 (QPIPQPTtPVSSFTS), Thr373 (GRSYDTYtPPHMQTH), Thr281 (QRRQASNtPSHIPIS).
  Evidence (PMID 16407227; Homo sapiens, U2-OS cell): HIPK2 phosphorylates the activation domain of Pax6, which augments Pax6 transactivation by enhancing its interaction with p300. Mass spectrometric analysis identified three Pax6 phosphorylation sites as threonines 281, 304, and 373.
- PAX6 (Paired box protein Pax-6) increases the expression of PAX6 by transcriptional regulation (indirect).
  Evidence (PMID 17251190; Homo sapiens, lens epithelial cell line; Regulation): Pax6-stimulated activity of the Pax6 promoter is repressed by TGFβ signalling. TGFβ receptor activation represses Pax6 promoter activity by releasing Pax6 from autoregulating its own promoter.
- PDHX (Pyruvate dehydrogenase protein X component, mitochondrial) down-regulates the activity of PAX6 by binding.
  Evidence (PMID 12783165; Homo sapiens, BHK-21 cell): In the heterologous cell line BHK-21, Pdx1 inhibited by 60 to 80% the activation of the alpha-cell specific element G1 conferred by Pax-6 and/or Cdx-2/3. Although Pdx1 could bind three AT-rich motifs within G1, two of which are binding sites for Pax-6 and Cdx-2/3, the affinity of Pdx1 for G1 was much lower as compared to Pax-6. In addition, Pdx1 inhibited Pax-6 mediated activation through G3, to which Pdx1 was unable to bind. Moreover, a mutation impairing DNA binding of Pdx1 had no effect on its inhibition on Cdx-2/3. Since Pdx1 interacts directly with Pax-6 and Cdx-2/3 forming heterodimers, we suggest that Pdx1 inhibits glucagon gene transcription through protein to protein interactions with Pax-6 and Cdx-2/3.
- SMAD3 (SMAD family member 3) down-regulates the activity of PAX6 by binding.
  Evidence (PMID 17251190; Homo sapiens, lens epithelial cell line; Regulation): The paired domain of Pax6 interacts with the MH1 domain of Smad3. Smad3 prevents Pax6 paired domain from binding DNA
- NANOG (Homeobox protein NANOG) represses the expression of PAX6 by transcriptional regulation (indirect).
  Evidence (PMID 22795133; Homo sapiens, mesenchymal stem cell): Knockdown of Oct4 or Nanog induced an increase in the expression of Pax6, Gata4, Gata6, Sox17, and FoxA2 in E, H, and p21KD MSCs ( Figure 3F and Figure S2D)
- POU5F1 (POU domain, class 5, transcription factor 1) represses the expression of PAX6 by transcriptional regulation (indirect).
  Evidence (PMID 22795133; Homo sapiens, mesenchymal stem cell): Knockdown of Oct4 or Nanog induced an increase in the expression of Pax6, Gata4, Gata6, Sox17, and FoxA2 in E, H, and p21KD MSCs ( Figure 3F and Figure S2D)
- TGFB1 (Transforming growth factor beta-1 proprotein) represses the expression of PAX6 by transcriptional regulation (indirect).
  Evidence (PMID 17251190; Homo sapiens, lens epithelial cell line; Regulation): The effect of TGFbeta on Pax6 expression was studied in the FHL124 lens epithelial cell line and was found to cause up to a 50% reduction in Pax6 mRNA levels within 24 h. Pax6-stimulated activity of the Pax6 promoter is repressed by TGFβ signalling.